MNXR184615: reaction in the MetaNetX namespace

Reaction: Reduced flavin + O2 + omega-oxomenaquinone-4 = Flavin + omega-carboxymenaquinone-4 + H2O
Not balanced or not checked.
Compounds:
- Reduced flavin (MNXM728242; seedM:cpd21035), C12H11N4O2*, charge 0, SMILES [*]N1C2=CC(C)=C(C)C=C2NC2C(=O)NC(=O)N=C21
- O2 (MNXM735438; chebi:15379), O2, charge 0, SMILES O=O
- omega-oxomenaquinone-4 (MNXM819049; metacycM:CPD-21312), C31H38O3, charge 0, SMILES CC1=C(C/C=C(\C)CC/C=C(\C)CC/C=C(\C)CC/C=C(\C)C=O)C(=O)C2=C(C=CC=C2)C1=O
- Flavin (MNXM729101; seedM:cpd11630), C12H9N4O2*, charge 0, SMILES [*]N1C2=CC(C)=C(C)C=C2N=C2C(=O)NC(=O)N=C21
- omega-carboxymenaquinone-4 (MNXM819050; metacycM:CPD-21313), C31H37O4, charge -1, SMILES CC1=C(C/C=C(\C)CC/C=C(\C)CC/C=C(\C)CC/C=C(\C)C(=O)[O-])C(=O)C2=C(C=CC=C2)C1=O
- H2O (WATER; mnx:WATER), H2O, charge 0, SMILES [H]O[H]

The same reaction in each source database:
- ModelSEED rxn42447: O2 + Reduced flavin + omega-oxomenaquinone-4 = H2O + 2 H+ + Flavin + omega-carboxymenaquinone-4
